MNXR205331: reaction in the MetaNetX namespace

Reaction: 11Beta-Hydroxyprogesterone (MNXM1560475) + NADP(+) (MNXM5) + H2O (WATER) = H(+) (MNXM1) + progesterone (MNXM730474) + O2 (MNXM735438) + NADPH (MNXM738702)
Mass and charge balanced.

The same reaction in each source database:
- VMH HMR_1993: O2 + h + Nicotinamide adenine dinucleotide phosphate - reduced + progesterone => Water + Nicotinamide adenine dinucleotide phosphate + 11Beta-Hydroxyprogesterone
